# succinyl-CoA synthetase beta subunit
KEGG ortholog K01900
Symbol: LSC2
EC: 6.2.1.4, 6.2.1.5

Reactions catalysed:
GTP + Succinate + CoA <=> GDP + Orthophosphate + Succinyl-CoA (R00432)
ITP + Succinate + CoA <=> IDP + Orthophosphate + Succinyl-CoA (R00727)

Pathways:
Citrate cycle (TCA cycle) (map00020)
Propanoate metabolism (map00640)
Metabolic pathways (map01100)
Biosynthesis of secondary metabolites (map01110)
Microbial metabolism in diverse environments (map01120)
Carbon metabolism (map01200)

Modules:
Citrate cycle (TCA cycle, Krebs cycle) (M00009)
Citrate cycle, second carbon oxidation, 2-oxoglutarate => oxaloacetate (M00011)

Diseases:
Mitochondrial DNA depletion syndrome (H00469)

Functional classification:
KEGG Orthology (KO) > Brite Hierarchies > Protein families: signaling and cellular processes > Exosome
Enzymes > 6. Ligases > 6.2  Forming carbon-sulfur bonds > 6.2.1  Acid-thiol ligases > 6.2.1.4  succinate---CoA ligase (GDP-forming)
Enzymes > 6. Ligases > 6.2  Forming carbon-sulfur bonds > 6.2.1  Acid-thiol ligases > 6.2.1.5  succinate---CoA ligase (ADP-forming)
Exosome > Exosomal proteins > Exosomal proteins of other body fluids (saliva and urine)

Genes in model organisms:
Homo sapiens (human): SUCLG2, SUCLA2
Mus musculus (house mouse): Sucla2, Suclg2
Drosophila melanogaster (fruit fly): ScsbetaG, ScsbetaA
Caenorhabditis elegans (nematode): sucg-1, suca-1
Saccharomyces cerevisiae (budding yeast): LSC2
Arabidopsis thaliana (thale cress): AT2G20420
Rattus norvegicus (rat): Sucla2, Suclg2
Danio rerio (zebrafish): suclg2, sucla2
Schizosaccharomyces pombe (fission yeast): lsc2
Oryza sativa japonica (Japanese rice): OsJ_07569

Cross-references:
GO: 0004776 0004775

References:
Przybyla-Zawislak B et al. Genes of succinyl-CoA ligase from Saccharomyces cerevisiae. Eur J Biochem 258:736-43 (1998) PMID:9874242
